Organism: Yersinia pseudotuberculosis serotype IB (strain PB1/+)

Member: Thiazole synthase, gene thiG (YPTS_0307), UniProt B2K116, EC 2.8.1.10
  [ThiS sulfur-carrier protein]-C-terminal-Gly-aminoethanethioate + 2-iminoacetate + 1-deoxy-D-xylulose 5-phosphate = [ThiS sulfur-carrier protein]-C-terminal Gly-Gly + 2-[(2R,5Z)-2-carboxy-4-methylthiazol-5(2H)-ylidene]ethyl phosphate + 2 H2O + H(+) [RHEA:26297]
  Location: Cytoplasm
  Function: Catalyzes the rearrangement of 1-deoxy-D-xylulose 5-phosphate (DXP) to produce the thiazole phosphate moiety of thiamine. Sulfur is provided by the thiocarboxylate moiety of the carrier protein ThiS. In vitro, sulfur can be provided by H(2)S.
  Evidence for the pathway: by sequence model
Member: tRNA sulfurtransferase, gene thiI (YPTS_0984), UniProt B2K6U1, EC 2.8.1.4
  [ThiI sulfur-carrier protein]-S-sulfanyl-L-cysteine + a uridine in tRNA + 2 reduced [2Fe-2S]-[ferredoxin] + ATP + H(+) = [ThiI sulfur-carrier protein]-L-cysteine + a 4-thiouridine in tRNA + 2 oxidized [2Fe-2S]-[ferredoxin] + AMP + diphosphate [RHEA:24176]
  [ThiS sulfur-carrier protein]-C-terminal Gly-Gly-AMP + S-sulfanyl-L-cysteinyl-[cysteine desulfurase] + AH2 = [ThiS sulfur-carrier protein]-C-terminal-Gly-aminoethanethioate + L-cysteinyl-[cysteine desulfurase] + A + AMP + 2 H(+) [RHEA:43340]
  Location: Cytoplasm
  Evidence for the pathway: by sequence model

Pathway: thiamine diphosphate biosynthesis (cofactor biosynthesis) in Yersinia pseudotuberculosis serotype IB (strain PB1/+).
